Pathway figure: LEF1 in the Notch signaling pathway
Paper: Early mortality in acute promyelocytic leukemia: Potential predictors. Can Chen, et al. Oncol Lett. 2018 Apr;15(4):4061-4069. PMC5835847, F1
Automatic matches of the figure's words to Homo sapiens gene names (unchecked): NOTCH1, NOTCH2, NOTCH3, NOTCH4, PML, RARA

Caption: The hypothetic mechanism of LEF1 in the Notch signaling pathway. In the nucleus, PML/RARα fusion gene may induce plakoglobin (γ-catenin) expression, leading to transcriptional activation of LEF1. LEF1 itself is a coactivator of NICD and may crosstalk with the Notch signaling pathway by regulating the expression of JAG1 on the cytomembrane. Furthermore, JAG1 is overexpressed in APL, and upon receiving ATRA therapy, it is downregulated in the NB4 cell line which indicates that JAG1 may be a therapeutic target of ATRA. PML, promyelocytic leukemia; RARα retinoic acid receptor α; LEF1, lymphoid enhancer binding factor-1; NICD, Notch intracellular domain; APL, acute promyelocytic leukemia; ATRA, all-trans retinoic acid; JAG1, Jagged 1.
